Lipopolysaccharide Biosynthesis Recycling in Escherichia coli APEC O1
Subsystem of iAPECO1_1312, a genome-scale metabolic model of Escherichia coli APEC O1. It holds 2 reactions and 6 genes.

reaction | equation | compartment | EC | gene rule | PMID
Phosphoethanolamine lipid IVa transport via vector periplasm to extracellular | Periplasmic lipid A binding protein + 1' Phosphoethanolamin lipidIVa -> 1' Phosphoethanolamin lipidIVa | periplasm | - | (APECO1_RS18455 and APECO1_RS24730 and APECO1_RS24735) or (APECO1_RS18455 and APECO1_RS24730 and APECO1_RS24735 and APECO1_RS18445) | -
Phosphoethanolamine lipid IVa transport via vector periplasm to extracellular | 1' Phosphoethanolamin lipidIVa [periplasm] -> Periplasmic lipid A binding protein [periplasm] + 1' Phosphoethanolamin lipidIVa [extracellular space] | several | - | APECO1_RS00310 and APECO1_RS03115 | -